# NUP133
Organism: Homo sapiens
Identifier: Q8WUM0
Protein name: Nuclear pore complex protein Nup133

Regulation collected from pathway and interaction resources:
CDK2 (Cyclin-dependent kinase 2) acts on NUP133 [HPRD, PhosphoSite, iPTMnet, phosphoELM; PMID 17360435]
Signalling regulators without a cited paper, each activates NUP133: AKT1, CDK4, CDK7, CDK9, MAPK1, WEE1 [PhosphoNetworks, Wang]; JAK2 [Wang]
AR (Androgen receptor) regulates transcription of NUP133 [HTRIdb; PMID 20610535]
FOXP3 (Forkhead box protein P3) regulates transcription of NUP133 [HTRIdb; PMID 20554955]
STAT6 (Signal transducer and activator of transcription 6) regulates transcription of NUP133 [PAZAR; PMID 21828071]
Phosphorylation at Ser27 by CDK2 [HPRD, PhosphoSite, phosphoELM]
Phosphorylation at Thr28 by CDK2 [HPRD, PhosphoSite, phosphoELM]
Phosphorylation at Ser50 by CDK2 [HPRD, PhosphoSite, phosphoELM]
Binding partners, no direction known: AHCTF1 [HINT, Lit-BM-17, SPIKE; PMID 17235358, 24315095, 24927568]; CENPF [HPRD, Lit-BM-17, SPIKE; PMID 17363900]; LRRK2 [IntAct, Lit-BM-17; PMID 24947832, 24725412]; NUP107 [BioGRID, HINT, HPRD, IntAct, Lit-BM-17, SPIKE; PMID 19674973, 11564755, 17363900, 18570875, 26416747, 26496610, 27194810, 30179222, 33961781, 34646014, 35271311, 35679397, 15146057, 17360435, 20676042, 24927568, 17145710]; NUP160 [HINT, SPIKE; PMID 11564755, 33961781, 17145710]; NUP85 [HINT, IntAct, Lit-BM-17; PMID 27194810, 33961781, 24315095]; NUP98 [HINT, HPRD, SPIKE; PMID 11564755, 33961781, 35271311, 17145710]

Intercellular roles and location: intracellular